# Eri1, exoribonuclease 1 (Macaca mulatta)

Lipid-related gene in the LIPID MAPS Proteome Database (LMP013427). Gene ID 361159. UniProt Q5FVR4.

Synonyms: Thex1; RGD1308378;
Alternate names: 3'-5' exoribonuclease 1; 3' exoribonuclease; 3 ' exoribonuclease; histone mRNA 3'-exonuclease 1; three prime histone mRNA exonuclease 1;
Map Location: 16q12.2
EC Number: 3.1.-.-